Molecular adaptations to phosphorus deprivation and comparison with nitrogen deprivation responses in the diatom Phaeodactylum tricornutum
Molecular adaptations to phosphorus deprivation and comparison with nitrogen deprivation responses in the diatom Phaeodactylum tricornutum. Leila Alipanah, et al. PLoS One. 2018;13(2):e0193335. PMC5825098, F6

Putative enzymes functioning in phospholipid degradation is shown to the right, the triacylglycerol biosynthetic pathway is shown in the middle and non-phosphorus-containing lipid biosynthesis to the left. Coloured squares indicate the regulation pattern of genes after 48 h (left square) and 72 h (right square) of P deprivation, compared with P-replete cultures. Squares with a diagonal line inside indicate no significant difference in expression (P > 0.01). The scale on the right represents gene expression ratio values, log2 transformed. Numbers indicate Phatr2 gene IDs. Metabolites detected are underlined. Red, blue and black text indicates up-, down-, and no regulation of metabolites. The dashed arrow indicates an unidentified enzyme. GPDE, glycerophosphoryldiester phosphodiesterase;; LAH, lipid acyl hydrolase; PLA, phospholipase A; PLC, phospholipase C; PLD, phospholipase D;; UGP/PGM, UDP-glucose pyrophosphorylase/phosphoglucomutase.

Automatic matches of the figure's words to Homo sapiens gene names (unchecked): PLCG1, PLCB2, DSG4, PLCG2, PLCB4, PLCD1, PLCD3, PPAT, PLCB3, PLCE1, PLD5, PLCZ1, PLD6, VCAN, PLCD4, PLD4, PLCB1, PLD3, PLD1, GPT, PLD2
